EC 4.2.1.30: glycerol dehydratase (BRENDA) (part 1 of 3)
Reaction: glycerol = 3-hydroxypropanal + H2O
Class: Lyases > Carbon-oxygen lyases > Hydro-lyases
Synonyms: dehydratase, glycerol, glycerol dehydrase, glycerol hydrolyase, GDH, glycerol dehydratase, glycerol dehdydrogenase, glycerol hydro-lyase, DhaB1, vitamin B12-independent glycerol dehydratase, B12-dependent glycerol dehydratase, B12-dependent enzyme glycerol dehydratase, GDHt, DhaBCE, KpG, B12-independent GDH, DhaB, DhaC, DhaE, KpGDHt, B12-independent glycerol dehydratase
KEGG pathways: Glycerolipid metabolism; Propanoate metabolism
MetaCyc pathways: 1,3-propanediol biosynthesis (engineered); glycerol degradation III

Abeles, R.H. Dehydrations requiring vitamin B12 coenzyme (1971), The Enzymes, 3rd Ed. (Boyer, P. D. , ed. ), 5, 481-497.
Organisms: Klebsiella pneumoniae, Lactobacillus sp.
Reaction and mechanism: glycerol = 3-hydroxypropanal + H2O (mechanism of hydrogen transfer) [Klebsiella pneumoniae, Lactobacillus sp.]
Natural substrates and products: glycerol -> ? [Klebsiella pneumoniae, Lactobacillus sp.]
Substrates and products: 1,2-propanediol -> propionaldehyde + H2O [Klebsiella pneumoniae, Lactobacillus sp.]; ethylene glycol -> acetaldehyde + H2O [Klebsiella pneumoniae, Lactobacillus sp.]; glycerol -> 3-hydroxypropanal + H2O [Klebsiella pneumoniae, Lactobacillus sp.]
Cofactors: 5,6-Dimethylbenzimidazolylcobamide (coenzyme required) [Klebsiella pneumoniae, Lactobacillus sp.]

Poppe, L.; Retey, J. Kinetic investigations with inhibitors that mimic the posthomolysis intermediate in the reactions of coenzyme-B12-dependent glycerol dehydratase and diol deydratase (1997), Eur. J. Biochem., 245, 398-401.
Organisms: Citrobacter freundii
Natural substrates and products: glycerol -> ?
Substrates and products: glycerol -> 3-hydroxypropanal + H2O
Cofactors: 5,6-Dimethylbenzimidazolylcobamide (coenzyme required)

Forage, R.G.; Foster, M.A. Glycerol fermentation in Klebsiella pneumoniae: functions of the coenzyme B12-dependent glycerol and diol dehydratases (1982), J. Bacteriol., 149, 413-419.
Organisms: Klebsiella pneumoniae
Protein: ATCC 25955
Natural substrates and products: glycerol -> ?; enzyme production when grown anaerobically in a glycerol medium; obligatory enzyme for anaerobic growth on glycerol as the sole carbon source
Substrates and products: 1,2-ethanediol -> acetaldehyde + H2O (ethan-1,2-diol); 1,2-propanediol -> propionaldehyde + H2O (propane-1,2-diol); glycerol -> 3-hydroxypropanal + H2O (product: 3-hydroxypropionaldehyde)
Cofactors: 5,6-Dimethylbenzimidazolylcobamide (coenzyme required)

Smiley, K.L.; Sobolov, M. A cobamide-requiring glycerol dehydrase from an acrolein-forming Lactobacillus (1962), Arch. Biochem. Biophys., 97, 538-543.
Organisms: Klebsiella pneumoniae, Lactobacillus sp., Lactobacillus sp. 208-A
Protein: 208-A [Lactobacillus sp., Lactobacillus sp. 208-A]
Natural substrates and products: glycerol -> ? [Klebsiella pneumoniae, Lactobacillus sp., Lactobacillus sp. 208-A]
Substrates and products: glycerol -> 3-hydroxypropanal + H2O (product: beta-hydroxypropionaldehyde) [Klebsiella pneumoniae, Lactobacillus sp., Lactobacillus sp. 208-A]
Cofactors: 5,6-Dimethylbenzimidazolylcobamide (coenzyme required) [Klebsiella pneumoniae, Lactobacillus sp.]
Metals and ions: K+ (required) [Klebsiella pneumoniae, Lactobacillus sp.]; K+ (80-90% as active as NH4+) [Lactobacillus sp.]; Rb+ (required, 80-90% as active as NH4+) [Klebsiella pneumoniae, Lactobacillus sp.]
Activators (+): adenylcobamide (activates) [Lactobacillus sp.]; NH4+ [Klebsiella pneumoniae]; NH4+ (required, most active univalent cation) [Lactobacillus sp.]
Inhibitors (-): CN- (KCN, pH 6.0, slowly inactivates) [Lactobacillus sp.]; cyanocobalamin (quite inhibitory to enzyme activity if it is added to the apoenzyme before the 5,6-dimethylbenzimidazolylcobamide) [Lactobacillus sp.]; hydroxycobalamin [Lactobacillus sp.]; Na+ [Klebsiella pneumoniae, Lactobacillus sp.]; p-chloromercuribenzoate [Klebsiella pneumoniae]; p-chloromercuribenzoate (2,3-dimercaptopropanol, glutathione and cysteine protect) [Lactobacillus sp.]; phenyl mercuri acetate [Lactobacillus sp.]
pH optimum: 5.8-6 [Lactobacillus sp.]; 8 [Klebsiella pneumoniae]
Storage: -20°C, soluble enzyme is stable for at least 2 weeks [Lactobacillus sp.]; 4°C, soluble enzyme loses 25% of activity in 3 days [Lactobacillus sp.]

Schneider, Z.; Larsen, E.G.; Jacobson, G.; Johnson, B.C.; Pawelkiewicz, J. Purification and properties of glycerol dehydrase (1970), J. Biol. Chem., 245, 3388-3396.
Organisms: Klebsiella pneumoniae, Klebsiella pneumoniae PZH 572 Warsaw
Natural substrates and products: glycerol -> ? [Klebsiella pneumoniae, Klebsiella pneumoniae PZH 572 Warsaw]
Substrates and products: glycerol -> 3-hydroxypropanal + H2O (product: beta-hydroxypropionaldehyde) [Klebsiella pneumoniae, Klebsiella pneumoniae PZH 572 Warsaw]
Cofactors: 5,6-Dimethylbenzimidazolylcobamide (coenzyme required) [Klebsiella pneumoniae]; 5,6-dimethylbenzimidazolylcobamide 5'-phosphate (i.e. DBCC, the inactive enzyme complex with hydroxocobalamin can be converted to the active holoenzyme by replacement of hydroxocobalamin with DBCC in the presence of MG2+ and SO32-) [Klebsiella pneumoniae]
Metals and ions: Mg2+ (required for the reactivation of the active holoenzyme, optimal concentration: 30 mM) [Klebsiella pneumoniae]; SO32- (K2SO3, absolute requirement in the reactivation of the inactive enzyme complex with hydroxocobalamin) [Klebsiella pneumoniae]
Inhibitors (-): Ag+ (0.1 mM AgNO3, apoenzyme: 97% loss of activity, inactive enzyme complex with hydroxocobalamin: 19% loss of activity) [Klebsiella pneumoniae]; EDTA (inhibition of the apoenzyme can be completely reversed by Mg2+ in adequate concentrations. Ca2+, Mn2+, Zn2+ and Co2+ also reverse the EDTA inhibitory effect. Glycerol partially reverses the inhibition. Complete inhibition of the enzyme complex with hydroxocobalamin is reversible with an excess of Mg2+) [Klebsiella pneumoniae]; hexadecyltrimethylammonium bromide (0.14%, complete irreversible inactivation of the apoenzyme) [Klebsiella pneumoniae]; Hg2+ (0.1 mM HgCl2, apoenzyme: complete loss of activity, inactive enzyme complex with hydroxocobalamin: 70% loss of activity) [Klebsiella pneumoniae]; p-chloromercuribenzoate (0.1 mM, apoenzyme: complete loss of activity, inactive enzyme complex with hydroxocobalamin: 70% loss of activity) [Klebsiella pneumoniae]
Subunits: dimer (enzyme dissociates reversibly by action of EDTA into two different very unstable subunits, A and B) [Klebsiella pneumoniae]
Molecular weight: 188000 Da (sucrose density gradient centrifugation, inactive enzyme complex with hydroxocobalamin) [Klebsiella pneumoniae]
pH stability: 5-9.5 (inactive enzyme complex with hydroxocobalamin, quite stable between pH 5.0 to pH 9.5, below pH 5.0: inactive enzyme complex with hydroxocobalamin dissociates irreversibly, liberating hydroxocobalamin, B12OH) [Klebsiella pneumoniae]; 8-9 (apoenzyme is unstable below pH 8.0 and above pH 9.0) [Klebsiella pneumoniae]
Thermal stability: 70 °C (inactive enzyme complex with hydroxocobalamin: quite stable) [Klebsiella pneumoniae]; 78 °C (K+ stabilizes inactive enzyme complex with hydroxocobalamin) [Klebsiella pneumoniae]
Storage: stable after lyophilization [Klebsiella pneumoniae]
Purification: inactive enzyme complex with hydroxocobalamin [Klebsiella pneumoniae]

Schneider, Z.; Johnson, B.C. Studies on the thermal dissociation of glycerol dehydrase (1971), Arch. Biochem. Biophys., 144, 491-495.
Organisms: Klebsiella pneumoniae, Klebsiella pneumoniae PZH 572 Warsaw
Natural substrates and products: glycerol -> ? [Klebsiella pneumoniae, Klebsiella pneumoniae PZH 572 Warsaw]
Substrates and products: glycerol -> 3-hydroxypropanal + H2O [Klebsiella pneumoniae, Klebsiella pneumoniae PZH 572 Warsaw]
Cofactors: 5,6-Dimethylbenzimidazolylcobamide (coenzyme required) [Klebsiella pneumoniae]
Metals and ions: K+ (stabilizes subunit A) [Klebsiella pneumoniae]; Na+ (2 M NaCl, stabilizes subunit A) [Klebsiella pneumoniae]
Inhibitors (-): Li+ (inactivates subunit B) [Klebsiella pneumoniae]; Na+ (inactivates subunit B) [Klebsiella pneumoniae]
Subunits: dimer (enzyme consists of two different protein subunits, A and B which associate in the presence of K+ or NH4+ forming an active apoenzyme, AB) [Klebsiella pneumoniae]
Thermal stability: studies on the thermal dissociation of the enzyme [Klebsiella pneumoniae]; 50 °C (subunit A: quickly inactivated at temperatures above, K+ and Na+ stabilize at high concentrations) [Klebsiella pneumoniae]; 60 °C (dissociation of the inactive enzyme complex with hydroxocobalamin, if the enzyme complex is heated to over 60°C. Heating products: an active subunit B, an inactive subunit A, and a B12 derivative. K+ inhibit heat-mediated dissociation) [Klebsiella pneumoniae]; 75 °C (subunit B is stabilized by K+, Na2HPO4 and K2HPO4 protect against thermal inactivation) [Klebsiella pneumoniae]; 83 °C (3 min, 0.6 M KCl, inactive enzyme complex with hydroxocobalamin loses 50% of activity, K+ and Rb+ have the greatest heat-stabilizing effect) [Klebsiella pneumoniae]

Pawelkiewicz, J. Determination of cobamide derivates in picomole quantities by means of glycerol dehydrase from Aerobacter aerogenes (1971), Methods Enzymol., 18C, 32-34.
Organisms: Klebsiella pneumoniae, Klebsiella pneumoniae PZH 572 Warsaw
Protein: available as Enterobacter aerogenes ATCC 25955; ATCC 25955 [Klebsiella pneumoniae]; available as Enterobacter aerogenes ATCC 25955 [Klebsiella pneumoniae PZH 572 Warsaw]
Natural substrates and products: glycerol -> ? [Klebsiella pneumoniae, Klebsiella pneumoniae PZH 572 Warsaw]
Substrates and products: glycerol -> 3-hydroxypropanal + H2O (product: beta-hydroxypropionaldehyde) [Klebsiella pneumoniae, Klebsiella pneumoniae PZH 572 Warsaw]
Cofactors: 5,6-Dimethylbenzimidazolylcobamide (coenzyme required) [Klebsiella pneumoniae]
Application: analysis (determination of cobamide derivates in picomole quantities) [Klebsiella pneumoniae]

Stroinski, A.; Pawelkiewicz, J.; Johnson, B.C. Allosteric interactions in glycerol dehydratase. Purification of enzyme and effects of positive and negative cooperativity for glycerol (1974), Arch. Biochem. Biophys., 162, 321-330.
Organisms: Klebsiella pneumoniae, Klebsiella pneumoniae PZH 572 Warsaw, Lactobacillus leichmannii
Natural substrates and products: glycerol -> ? [Klebsiella pneumoniae, Lactobacillus leichmannii, Klebsiella pneumoniae PZH 572 Warsaw]
Substrates and products: 1,3-butanediol -> ? + H2O [Klebsiella pneumoniae, Klebsiella pneumoniae PZH 572 Warsaw]; glycerol -> 3-hydroxypropanal + H2O (product: beta-hydroxypropionaldehyde) [Klebsiella pneumoniae, Lactobacillus leichmannii, Klebsiella pneumoniae PZH 572 Warsaw]
Cofactors: 5,6-Dimethylbenzimidazolylcobamide (coenzyme required) [Klebsiella pneumoniae, Lactobacillus leichmannii]
Metals and ions: K+ (required) [Klebsiella pneumoniae]; K+ (required for holoenzyme) [Klebsiella pneumoniae]
Inhibitors (-): tetraethylammonium chloride (blocks the apoenzyme assay) [Klebsiella pneumoniae]
Molecular weight: 90000 Da (gel filtration, in the presence of ethanolamine buffer containing 0.1 M KCl, subunit B dissociates into sub-subunits) [Klebsiella pneumoniae]; 189000 Da (gel filtration, in the presence of ethanolamine buffer, subunit B) [Klebsiella pneumoniae]
Thermal stability: 30 °C (30 min, potassium phosphate buffer, pH 8.6, apoenzyme is quite stable. On addition of coenzyme B12 to the incubation mixture the holoenzyme is formed) [Klebsiella pneumoniae]
Stability: glycerol stabilizes the apoenzyme [Klebsiella pneumoniae]; K2SO3 stabilizes the holoenzyme [Klebsiella pneumoniae]; stabilization by substrate 1,3-butanediol [Klebsiella pneumoniae]
Oxidation stability: under aerobic conditions of incubation holoenzyme is quite unstable and quickly undergoes spontaneous irreversible inactivation [Klebsiella pneumoniae]
Purification: apoenzyme, AB [Klebsiella pneumoniae]

Johnson, B.C.; Stroinski, A.; Schneider, Z. Glycerol dehydratase from Aerobacter aerogenes (1975), Methods Enzymol., 42C, 315-323.
Organisms: Klebsiella pneumoniae, Klebsiella pneumoniae PZH 572 Warsaw
Protein: available as Enterobacter aerogenes ATCC 25955; ATCC 25955 [Klebsiella pneumoniae]; available as Enterobacter aerogenes ATCC 25955 [Klebsiella pneumoniae PZH 572 Warsaw]
Natural substrates and products: glycerol -> ? [Klebsiella pneumoniae, Klebsiella pneumoniae PZH 572 Warsaw]
Substrates and products: 1,2-propanediol -> propionaldehyde + H2O (propane-1,2-diol) [Klebsiella pneumoniae, Klebsiella pneumoniae PZH 572 Warsaw]; ethylene glycol -> acetaldehyde + H2O [Klebsiella pneumoniae, Klebsiella pneumoniae PZH 572 Warsaw]; glycerol -> 3-hydroxypropanal + H2O (product: beta-hydroxypropionaldehyde) [Klebsiella pneumoniae, Klebsiella pneumoniae PZH 572 Warsaw]
Cofactors: 5,6-Dimethylbenzimidazolylcobamide (coenzyme required) [Klebsiella pneumoniae]; 5,6-dimethylbenzimidazolylcobamide 5'-phosphate (i.e. DBCC, the inactive enzyme complex with hydroxocobalamin can be converted to the active holoenzyme by replacement of hydroxocobalamin with DBCC in the presence of MG2+ and SO32-) [Klebsiella pneumoniae]
Metals and ions: K+ (required) [Klebsiella pneumoniae]; K+ (in the absence of other monovalent ions optimum K+ concentration: 0.08-0.15 M) [Klebsiella pneumoniae]
Activators (+): highly specific antagonistic effect of sodium versus potassium [Klebsiella pneumoniae]
Inhibitors (-): EDTA (causes inactivation by dissociation of the apoenzyme into its subunits. Inhibition is reversed by dialysis, Mg2+, glycerol or by addition of excess of either subunit) [Klebsiella pneumoniae]; N-ethylmaleimide (1.0 mM blocks enzymatic reaction) [Klebsiella pneumoniae]; p-chloromercuribenzoate (1.0 mM block enzymatic reaction) [Klebsiella pneumoniae]; salicylic acid (causes inactivation by dissociation of the apoenzyme into its subunits) [Klebsiella pneumoniae]
KM: 1.25 mM for glycerol (in the presence of 0.1 M potassium phosphate buffer) [Klebsiella pneumoniae]
Specific activity: 228 µmol/min/mg (apoenzyme) [Klebsiella pneumoniae]
Subunits: dimer (the dissociation and association of the apoenzyme into subunits is influenced by pH, monovalent cations and glycerol) [Klebsiella pneumoniae]
Molecular weight: 22000 Da (gel filtration, subunit A, 20 mM potassium phosphate, pH 7.7, subunit A dissociates into sub-subunits of 11000 Da) [Klebsiella pneumoniae]; 90000 Da (gel filtration, in the presence of ethanolamine buffer containing 0.1 M KCl, subunit B dissociates into sub-subunits) [Klebsiella pneumoniae]; 188000 Da (sucrose density gradient centrifugation, inactive enzyme complex with hydroxocobalamin) [Klebsiella pneumoniae]; 189000 Da (gel filtration in the presence of 50 mM ethanolamine-HCl buffer, pH 8.6, subunit B) [Klebsiella pneumoniae]
pH optimum: 8.6 [Klebsiella pneumoniae]
pH range: 8-9 (enzyme activity between) [Klebsiella pneumoniae]
Thermal stability: 46 °C (4 min, 50% destruction of the apoenzyme) [Klebsiella pneumoniae]; 70 °C (inactivation of subunit A at 70°C is reversible) [Klebsiella pneumoniae]
Oxidation stability: holoenzyme can be protected from oxygen by addition of 50 mM K2SO3 [Klebsiella pneumoniae]
Purification: apoenzyme, AB [Klebsiella pneumoniae]

Yakusheva, M.I.; Poznanskaya, A.A.; Pospelova, T.A.; Rudakova, I.P.; Yurkevich, A.M.; Yakovlev, V.A. Study on the mechanism of action of adenosylcobalamin-dependent glycerol dehydratase from Aerobacter aerogenes. I. Role of structural components of adenosylcobalamin the formation of the active site of glycerol dehydratase (1977), Biochim. Biophys. Acta, 484, 216-235.
Organisms: Klebsiella pneumoniae
Protein: ATCC 25955
Reaction and mechanism: glycerol = 3-hydroxypropanal + H2O (role of structural components of adenosylcobalamin in the formation of active site of the enzyme)
Natural substrates and products: glycerol -> ?
Substrates and products: 1,2-propanediol -> propionaldehyde + H2O (product: propionic aldehyde); glycerol -> 3-hydroxypropanal + H2O (product: beta-hydroxypropionic aldehyde)
Cofactors: 5,6-Dimethylbenzimidazolylcobamide (coenzyme required)
KM: adenosylcobalamin analogs

Toraya, T.; Fukui, S. Immunochemical evidence for the difference between coenzyme-B12-dependent diol dehydratase and glycerol dehydratase (1977), Eur. J. Biochem., 76, 285-289.
Organisms: Citrobacter freundii, Citrobacter intermedius, Klebsiella pneumoniae, Lactobacillus sp.
Protein: AKU 0009: Escherichia freundii [Citrobacter freundii]; AKU 0010: Escherichia intermedia; ATCC 845: Escherichia intermedia [Citrobacter intermedius]; formerly named Aerobacter aerogenes PZH 572, Warsaw; ATCC 13882: Klebsiella aerogenes, ATCC 8308: Aerobacter aerogenes, formerly known as Aerobacter aerogenes PZH 572; ATCC 25955 [Klebsiella pneumoniae]
Natural substrates and products: glycerol -> ? [Klebsiella pneumoniae, Lactobacillus sp., Citrobacter freundii, Citrobacter intermedius]; enzyme production when grown anaerobically in a glycerol medium [Klebsiella pneumoniae]
Substrates and products: 1,2-ethanediol -> acetaldehyde + H2O [Klebsiella pneumoniae, Citrobacter freundii]; 1,2-propanediol -> propionaldehyde + H2O [Klebsiella pneumoniae, Lactobacillus sp., Citrobacter freundii]; glycerol -> 3-hydroxypropanal + H2O [Citrobacter freundii, Citrobacter intermedius]; glycerol -> 3-hydroxypropanal + H2O (product: beta-hydroxypropionaldehyde) [Klebsiella pneumoniae, Lactobacillus sp.]
Cofactors: 5,6-Dimethylbenzimidazolylcobamide (coenzyme required) [Klebsiella pneumoniae, Lactobacillus sp., Citrobacter freundii, Citrobacter intermedius]
Metals and ions: K+ [Citrobacter freundii]; K+ (required) [Klebsiella pneumoniae, Lactobacillus sp.]

Poznanskaya, A.A.; Yakusheva, M.I.; Yakolev, V.A. Study of the mechanism of action of adenosylcobalamindependent glycerol dehydratase from Aerobacter aerogenes. II. The inactivation kinetics of glycerol dehydratase complexes with adenosylobalamin and its analogs (1977), Biochim. Biophys. Acta, 484, 236-243.
Organisms: Klebsiella pneumoniae, Klebsiella pneumoniae PZH 572 Warsaw
Natural substrates and products: glycerol -> ? [Klebsiella pneumoniae, Klebsiella pneumoniae PZH 572 Warsaw]
Substrates and products: glycerol -> 3-hydroxypropanal + H2O [Klebsiella pneumoniae, Klebsiella pneumoniae PZH 572 Warsaw]
Cofactors: 5,6-Dimethylbenzimidazolylcobamide (coenzyme required) [Klebsiella pneumoniae]
KM: inactivation kinetics of the enzyme complexes with adenosylcobalamin and its analogs [Klebsiella pneumoniae]

Forage, R.G.; Foster, M.A. Resolution of the coenzyme B-12-dependent dehydratases of Klebsiella sp. and Citrobacter freundii (1979), Biochim. Biophys. Acta, 569, 249-258.
Organisms: Citrobacter freundii, Klebsiella pneumoniae
Protein: NCIB 3735 [Citrobacter freundii]; ATCC 25955 [Klebsiella pneumoniae]
Natural substrates and products: glycerol -> ? [Klebsiella pneumoniae, Citrobacter freundii]; glycerol fermentation induces both glycerol dehydratase and diol dehydratase in Klebsiella pneumoniae, ATCC 25955, and in Citrobacter freundii, NCIB 3735 [Klebsiella pneumoniae, Citrobacter freundii]
Substrates and products: 1,2-ethanediol -> acetaldehyde + H2O (ethan-1,2-diol) [Klebsiella pneumoniae, Citrobacter freundii]; 1,2-propanediol -> propionaldehyde + H2O (propane-1,2-diol) [Klebsiella pneumoniae, Citrobacter freundii]; glycerol -> 3-hydroxypropanal + H2O (product: 3-hydroxypropionaldehyde) [Klebsiella pneumoniae, Citrobacter freundii]
Cofactors: 5,6-Dimethylbenzimidazolylcobamide (coenzyme required) [Klebsiella pneumoniae, Citrobacter freundii]
Metals and ions: K+ [Citrobacter freundii]; K+ (required) [Klebsiella pneumoniae]
KM: 0.00002 mM for 1,2-propanediol (coenzyme B12) [Klebsiella pneumoniae]; 0.000021 mM for 1,2-propanediol (K+ as cofactor) [Klebsiella pneumoniae]

Toraya, T.; Kuno, S.; Fukui, S. Distribution of coenzyme B12-dependent diol dehydratase and glycerol dehydratase in selected genera of Enterobacteriaceae and Propionibacteriaceae (1980), J. Bacteriol., 141, 1439-1442.
Organisms: Citrobacter freundii, Citrobacter intermedius, Klebsiella pneumoniae, Lactobacillus sp.
Protein: AKU 0009: Escherichia freundii [Citrobacter freundii]; AKU 0010: Escherichia intermedia [Citrobacter intermedius]; ATCC 25955 [Klebsiella pneumoniae]
Natural substrates and products: glycerol -> ? [Klebsiella pneumoniae, Lactobacillus sp., Citrobacter freundii, Citrobacter intermedius]; enzyme production when grown anaerobically in a glycerol medium [Klebsiella pneumoniae]
Substrates and products: 1,2-ethanediol -> acetaldehyde + H2O [Citrobacter freundii]; 1,2-ethanediol -> acetaldehyde + H2O (anaerobic growth) [Klebsiella pneumoniae, Lactobacillus sp.]; 1,2-propanediol -> propionaldehyde + H2O [Citrobacter freundii]; 1,2-propanediol -> propionaldehyde + H2O (anaerobic growth) [Klebsiella pneumoniae, Lactobacillus sp.]; glycerol -> 3-hydroxypropanal + H2O [Klebsiella pneumoniae, Lactobacillus sp., Citrobacter freundii, Citrobacter intermedius]
Cofactors: 5,6-Dimethylbenzimidazolylcobamide (coenzyme required) [Klebsiella pneumoniae, Lactobacillus sp., Citrobacter freundii, Citrobacter intermedius]

Honda, S.; Toraya, T.; Fukui, S. In situ reactivation of glycerol-inactivated coenzyme B12-dependent enzymes, glycerol dehydratase and diol dehydratase (1980), J. Bacteriol., 143, 1458-1465.
Organisms: Klebsiella pneumoniae, Klebsiella pneumoniae PZH 572 Warsaw
Protein: available as Enterobacter aerogenes ATCC 25955; ATCC 25955 [Klebsiella pneumoniae]; available as Enterobacter aerogenes ATCC 25955 [Klebsiella pneumoniae PZH 572 Warsaw]
Natural substrates and products: glycerol -> ? [Klebsiella pneumoniae, Klebsiella pneumoniae PZH 572 Warsaw]
Substrates and products: 1,2-ethanediol -> acetaldehyde + H2O [Klebsiella pneumoniae, Klebsiella pneumoniae PZH 572 Warsaw]; 1,2-propanediol -> propionaldehyde + H2O [Klebsiella pneumoniae, Klebsiella pneumoniae PZH 572 Warsaw]; glycerol -> 3-hydroxypropanal + H2O [Klebsiella pneumoniae, Klebsiella pneumoniae PZH 572 Warsaw]
Cofactors: 5,6-Dimethylbenzimidazolylcobamide (coenzyme required) [Klebsiella pneumoniae]
Inhibitors (-): glycerol (inactivation of the enzyme in situ and in vitro during catalysis, glycerol inactivated enzyme in situ is reactivated by ATP and Mn2+ in the presence of free adenosylcobalamin. CTP and GTP are able to replace ATP partially. Mn2+ can be fully replaced by Mg2+) [Klebsiella pneumoniae]
KM: 0.2 mM for 1,2-propanediol (enzyme in situ, toluene-treated cells) [Klebsiella pneumoniae]; 0.36 mM for 1,2-propanediol (enzyme in vitro) [Klebsiella pneumoniae]; 0.53 mM for glycerol (enzyme in situ, toluene-treated cells) [Klebsiella pneumoniae]; 0.54 mM for glycerol (enzyme in vitro) [Klebsiella pneumoniae]; 1.08 mM for ethanediol (enzyme in situ, toluene-treated cells) [Klebsiella pneumoniae]; 1.56 mM for ethanediol (enzyme in vitro) [Klebsiella pneumoniae]

Slininger, P.J.; Bothast, R.J.; Smiley, K.L. Production of 3-hydroxypropionaldehyde from glycerol (1983), Appl. Environ. Microbiol., 46, 62-67.
Organisms: Lactobacillus sp.
Protein: NRRL B-1720, 208-A
Natural substrates and products: glycerol -> ?
Substrates and products: glycerol -> 3-hydroxypropanal + H2O (product: 3-hydroxypropionaldehyde)
Cofactors: 5,6-Dimethylbenzimidazolylcobamide (coenzyme required)

Talarico, T.L.; Dobrogosz, W.J. Purification and characterization of glycerol dehydratase from Lactobacillus reuteri (1990), Appl. Environ. Microbiol., 56, 1195-1197.
Organisms: Klebsiella pneumoniae, Lentilactobacillus buchneri, Levilactobacillus brevis, Limosilactobacillus reuteri
Natural substrates and products: glycerol -> ? [Klebsiella pneumoniae, Levilactobacillus brevis, Lentilactobacillus buchneri, Limosilactobacillus reuteri]
Substrates and products: 1,2-propanediol -> propionaldehyde + H2O [Klebsiella pneumoniae]; 1,2-propanediol + H2O -> propionaldehyde + H2O [Limosilactobacillus reuteri]; glycerol -> 3-hydroxypropanal + H2O [Klebsiella pneumoniae, Levilactobacillus brevis, Lentilactobacillus buchneri, Limosilactobacillus reuteri]
Cofactors: 5,6-Dimethylbenzimidazolylcobamide (coenzyme required) [Klebsiella pneumoniae, Levilactobacillus brevis, Lentilactobacillus buchneri, Limosilactobacillus reuteri]
KM: 3.3 mM for glycerol (in the presence of 0.5 mM coenzyme B12) [Limosilactobacillus reuteri]; 7 mM for 1,2-propanediol (in the presence of 0.5 mM coenzyme B12) [Limosilactobacillus reuteri]
Specific activity: 4 µmol/min/mg [Limosilactobacillus reuteri]
Subunits: tetramer (4 * 52000, SDS-PAGE) [Limosilactobacillus reuteri]
Molecular weight: 52000 Da (4 * 52000, SDS-PAGE) [Limosilactobacillus reuteri]; 200000 Da (gel filtration) [Limosilactobacillus reuteri]
pH optimum: 7.2 [Limosilactobacillus reuteri]
pH range: 6.5-8 (optimal enzyme activity between) [Limosilactobacillus reuteri]
Stability: preservation of enzyme activity requires the presence of K+ and 1,2-propanediol [Limosilactobacillus reuteri]

Tobimatsu, T.; Azuma, M.; Matsubara, H.; Takatori, H.; Niida, T.; Nishimoto, K.; Satoh, H.; Hayashi, R.; Toraya, T. Cloning, sequencing, and high level expression of the genes encoding adenosylcobalamin-dependent glycerol dehydrase of Klebsiella pneumoniae (1996), J. Biol. Chem., 271, 22352-22357.
Organisms: Klebsiella pneumoniae
Protein: ATCC 25955
Natural substrates and products: glycerol -> ?; enzyme production when grown anaerobically in a glycerol medium
Substrates and products: glycerol -> 3-hydroxypropanal + H2O
Cofactors: 5,6-Dimethylbenzimidazolylcobamide (coenzyme required); adenosylcobalamin (required)
Specific activity: 1.3 µmol/min/mg
Subunits: dimer (!1 beta (alpha, gamma) 1 * 22000 (subunit A) + (1 * 61000 + 1 * 16000) (subunit B), SDS-PAGE); dimer (2! beta (alpha, gamma) 1 * 21355 (subunit A) + (1 * 60659 + 1 * 16104) (subunit B) calculation from sequence of amino acid)
Molecular weight: 21355 Da (2! beta (alpha, gamma) 1 * 21355 (subunit A) + (1 * 60659 + 1 * 16104) (subunit B) calculation from sequence of amino acid); 22000 Da (1 beta (alpha, gamma) 1 * 22000 (subunit A) + (1 * 61000 + 1 * 16000) (subunit B), SDS-PAGE); 60659 Da (2! beta (alpha, gamma) 1 * 21355 (subunit A) + (1 * 60659 + 1 * 16104) (subunit B) calculation from sequence of amino acid); 61000 Da (1 beta (alpha, gamma) 1 * 22000 (subunit A) + (1 * 61000 + 1 * 16000) (subunit B), SDS-PAGE)
Cloning: expression in Escherichia coli

Seyfried, M; Daniel, R.; Gottschalk, G. Cloning, sequencing, and overexpression of the genes encoding coenzyme B12-dependent glycerol dehydratase of Citrobacter freundii (1996), J. Bacteriol., 178, 5793-5796.
Organisms: Citrobacter freundii, Klebsiella pneumoniae, Limosilactobacillus reuteri
Natural substrates and products: glycerol -> ? [Klebsiella pneumoniae, Citrobacter freundii, Limosilactobacillus reuteri]
Substrates and products: glycerol -> 3-hydroxypropanal + H2O [Klebsiella pneumoniae, Citrobacter freundii, Limosilactobacillus reuteri]
Cofactors: 5,6-Dimethylbenzimidazolylcobamide (coenzyme required) [Klebsiella pneumoniae, Citrobacter freundii, Limosilactobacillus reuteri]
Subunits: hexamer (alpha2,beta2,gamma2, 2 * 60433 + 2 * 21487 + 2 * 16121, calculation from sequence of amino acid) [Citrobacter freundii]
Molecular weight: 16121 Da (alpha2,beta2,gamma2, 2 * 60433 + 2 * 21487 + 2 * 16121, calculation from sequence of amino acid) [Citrobacter freundii]; 21487 Da (alpha2,beta2,gamma2, 2 * 60433 + 2 * 21487 + 2 * 16121, calculation from sequence of amino acid) [Citrobacter freundii]; 60433 Da (alpha2,beta2,gamma2, 2 * 60433 + 2 * 21487 + 2 * 16121, calculation from sequence of amino acid) [Citrobacter freundii]; 198000 Da (gel filtration, native enzyme) [Citrobacter freundii]
Cloning: expression in Escherichia coli [Citrobacter freundii]

Macis, L.; Daniel, R.; Gottschalk, G. Properties and sequence of the coenzyme B12-dependent glycerol dehydratase of Clostridium pasteurianum (1998), FEMS Microbiol. Lett., 164, 21-28.
Organisms: Citrobacter freundii, Clostridium pasteurianum
Protein: DSM 30040 [Citrobacter freundii]; DSM 525 [Clostridium pasteurianum]
Natural substrates and products: glycerol -> ? [Clostridium pasteurianum, Citrobacter freundii]
Substrates and products: 1,2-ethanediol -> acetaldehyde + H2O [Clostridium pasteurianum, Citrobacter freundii]; 1,2-propanediol -> propionaldehyde + H2O [Clostridium pasteurianum, Citrobacter freundii]; glycerol -> 3-hydroxypropanal + H2O (preferred substrate; product: 3-hydroxypropionaldehyde) [Clostridium pasteurianum, Citrobacter freundii]
Cofactors: 5,6-Dimethylbenzimidazolylcobamide (coenzyme required) [Clostridium pasteurianum, Citrobacter freundii]
Subunits: three structural subunits with molecular masses of 60813, 19549 and 16722 Da, calculation from sequence of amino acid [Clostridium pasteurianum]
Molecular weight: 190000 Da (non-denaturing PAGE) [Clostridium pasteurianum]
Cloning: expression in Escherichia coli [Clostridium pasteurianum]

Daniel, R.; Bobik, T.A.; Gottschalk, G. Biochemistry of coenzyme B-12-dependent glycerol and diol dehydratases and organization of the encoding genes (1999), FEMS Microbiol. Rev., 22, 553-566.
Organisms: Citrobacter freundii, Clostridium butyricum, Clostridium pasteurianum, Klebsiella pneumoniae, Lactobacillus sp., Lentilactobacillus buchneri, Levilactobacillus brevis, Limosilactobacillus reuteri, Pantoea agglomerans
Reaction and mechanism: glycerol = 3-hydroxypropanal + H2O (mechanism of enzyme reaction) [Klebsiella pneumoniae, Pantoea agglomerans, Clostridium pasteurianum, Levilactobacillus brevis, Lactobacillus sp., Clostridium butyricum, Citrobacter freundii, Lentilactobacillus buchneri, Limosilactobacillus reuteri]
Natural substrates and products: glycerol -> ? [Klebsiella pneumoniae, Pantoea agglomerans, Clostridium pasteurianum, Levilactobacillus brevis, Lactobacillus sp., Clostridium butyricum, Citrobacter freundii, Lentilactobacillus buchneri, Limosilactobacillus reuteri]
Substrates and products: glycerol -> 3-hydroxypropanal + H2O (product: 3-hydroxypropionaldehyde) [Pantoea agglomerans, Levilactobacillus brevis, Lactobacillus sp., Clostridium butyricum, Lentilactobacillus buchneri, Limosilactobacillus reuteri]; glycerol -> 3-hydroxypropanal + H2O (preferred substrate; product: 3-hydroxypropionaldehyde) [Klebsiella pneumoniae, Clostridium pasteurianum, Citrobacter freundii]; glycerol -> 3-hydroxypropanal + H2O (glycerol fermentation; product: 3-hydroxypropionaldehyde) [Klebsiella pneumoniae, Citrobacter freundii]
Cofactors: 5,6-Dimethylbenzimidazolylcobamide (coenzyme required) [Klebsiella pneumoniae, Pantoea agglomerans, Clostridium pasteurianum, Levilactobacillus brevis, Lactobacillus sp., Citrobacter freundii, Lentilactobacillus buchneri, Limosilactobacillus reuteri]
Metals and ions: K+ [Lactobacillus sp.]; K+ (activates) [Klebsiella pneumoniae, Citrobacter freundii]; Rb+ [Lactobacillus sp.]; Rb+ (activates) [Klebsiella pneumoniae, Citrobacter freundii]
Activators (+): NH4+ [Lactobacillus sp.]; NH4+ (activates) [Klebsiella pneumoniae, Citrobacter freundii]
Inhibitors (-): glycerol [Citrobacter freundii, Klebsiella pneumoniae]
Subunits: hexamer (alpha2,beta2,gamma2, 2 * 60433 + 2 * 21487 + 2 * 16121, calculation from sequence of amino acid) [Citrobacter freundii]; hexamer (alpha2,beta2,gamma2, 2 * 60813 + 2 * 19549 + 2 * 16722, calculation from sequence of amino acid) [Clostridium pasteurianum]
Molecular weight: 16121 Da (alpha2,beta2,gamma2, 2 * 60433 + 2 * 21487 + 2 * 16121, calculation from sequence of amino acid) [Citrobacter freundii]; 16722 Da (alpha2,beta2,gamma2, 2 * 60813 + 2 * 19549 + 2 * 16722, calculation from sequence of amino acid) [Clostridium pasteurianum]; 19549 Da (alpha2,beta2,gamma2, 2 * 60813 + 2 * 19549 + 2 * 16722, calculation from sequence of amino acid) [Clostridium pasteurianum]; 21487 Da (alpha2,beta2,gamma2, 2 * 60433 + 2 * 21487 + 2 * 16121, calculation from sequence of amino acid) [Citrobacter freundii]; 60433 Da (alpha2,beta2,gamma2, 2 * 60433 + 2 * 21487 + 2 * 16121, calculation from sequence of amino acid) [Citrobacter freundii]; 60813 Da (alpha2,beta2,gamma2, 2 * 60813 + 2 * 19549 + 2 * 16722, calculation from sequence of amino acid) [Clostridium pasteurianum]
Application: synthesis (1,3-propanediol, starting material for producing plastics, from glycerol relies on the activity of glycerol or diol dehydratases) [Klebsiella pneumoniae, Citrobacter freundii]